Automatic matches of the figure's words to Homo sapiens gene names (unchecked): PC, SMO, SUFU, GRK2, GLI2, ITCH, CCND2

Caption: Canonical Hh signaling. The canonical Hh signaling pathway in off (panel A) or on (panel B) state. The figure is widely discussed in the text. The red dots represent post-translational modifications: phosphorylation.
Paper: Wnt, Notch, and TGF-β Pathways Impinge on Hedgehog Signaling Complexity: An Open Window on Cancer. Maria Pelullo, et al. Front Genet. 2019;10:711. PMC6736567, F1
Pathway figure: Canonical Hh signaling
